Reaction: 2 S-adenosyl-L-homocysteine (MNXM1102167) + 4 NAD(P) (MNXM137) + 3 CO2 (MNXM13) + a 4,6-dimethyl-3-oxooctanoyl-[acp] (MNXM147809) + 4 CoA (MNXM727276) + 2 H2O (WATER) = acetyl-CoA (MNXM1104266) + 3 malonyl-CoA (MNXM1106093) + 2 S-adenosyl-L-methionine (MNXM1363767) + 4 NAD(P)H (MNXM162231) + a soluble [acyl-carrier protein] (MNXM740695)
Not balanced or not checked.

The same reaction in each source database:
- MetaCyc: 2 S-adenosyl-L-methionine + acetyl-CoA + 3 malonyl-CoA + 4 NAD(P)H + 5 H+ + a soluble [acyl-carrier protein] => a 4,6-dimethyl-3-oxooctanoyl-[acp] + 4 NAD(P)+ + 4 coenzyme A + 2 S-adenosyl-L-homocysteine + 2 H2O + 3 CO2

Names: aspyridone A synthetase
EC numbers: 2.3.1
Source identifiers: MetaCyc RXN-15917
MetaNetX MNXR119708
